# lysophospholipid acyltransferase 1/2
KEGG ortholog K13517
Symbol: MBOAT1_2
EC: 2.3.1.51, 2.3.1.-

[Reactions catalysed]
Phosphatidate + CoA <=> 1-Acyl-sn-glycerol 3-phosphate + Acyl-CoA (R02241)
Phosphatidylethanolamine + CoA <=> 1-Acyl-sn-glycero-3-phosphoethanolamine + Acyl-CoA (R04480)
Acyl-CoA + 1-Acyl-sn-glycero-3-phosphoserine <=> CoA + Phosphatidylserine (R09035)
Acyl-[acyl-carrier protein] + 1-Acyl-sn-glycerol 3-phosphate <=> Acyl-carrier protein + Phosphatidate (R09381)

[Pathways]
Glycerolipid metabolism (map00561)
Glycerophospholipid metabolism (map00564)
Metabolic pathways (map01100)
Biosynthesis of secondary metabolites (map01110)

[Modules]
Triacylglycerol biosynthesis (M00089)

[Functional classification]
KEGG Orthology (KO) > Brite Hierarchies > Protein families: metabolism > Lipid biosynthesis proteins
Enzymes > 2. Transferases > 2.3  Acyltransferases > 2.3.1  Transferring groups other than aminoacyl groups > 2.3.1.51  1-acylglycerol-3-phosphate O-acyltransferase
Lipid biosynthesis proteins > Phospholipid acyltransferase > LPAAT/LPLAT

[Genes in model organisms]
Homo sapiens (human): MBOAT2, MBOAT1
Mus musculus (house mouse): Mboat1, Mboat2
Caenorhabditis elegans (nematode): mboa-4, mboa-3
Rattus norvegicus (rat): Mboat2, Mboat1
Danio rerio (zebrafish): mboat2a, mboat1, mboat2b

[References]
Gijon MA et al. Lysophospholipid acyltransferases and arachidonate recycling in human neutrophils. J Biol Chem 283:30235-45 (2008) doi:10.1074/jbc.M806194200
